Pathway figure: Mechanism by which LBP modulates the NRF2/HO-1 pathway and induces ferroptosis in MCF-7 cells
Paper: Integration of transcriptomics and metabolomics reveals the mechanism of Lycium barbarum polysaccharides inhibited MCF-7 cell proliferation. Liyang Ding, et al. Sci Rep. 2025;15(NA). PMC12748708, F7
Candidate Homo sapiens genes, from OCR of the figure and alias matching: FTH1, FTL, LBP, KEAP1

Caption: The mechanism by which LBP modulates the NRF2/HO-1 pathway and induces ferroptosis in MCF-7 cells.This figure was drew with Figdraw
